Purine and Pyrimidine Biosynthesis in Escherichia coli str. K-12 substr. MG1655
Subsystem of iJR904, a genome-scale metabolic model of Escherichia coli str. K-12 substr. MG1655. It holds 24 reactions and 22 genes.

- 5-amino-1-(5-phospho-D-ribosyl)imidazole-4-carboxylate <-> 5-phosphoribosyl-5-carboxyaminoimidazole in the cytosol. Phosphoribosylaminoimidazole carboxylase (mutase rxn) (EC 5.4.99.18), encoded by purE.
- L-Aspartate + Carbamoyl phosphate -> N-Carbamoyl-L-aspartate + H+ + Phosphate in the cytosol. Aspartate carbamoyltransferase (EC 2.1.3.2), encoded by pyrI and pyrB.
- (S)-Dihydroorotate + H2O <-> N-Carbamoyl-L-aspartate + H+ in the cytosol. Dihydroorotase (EC 3.5.2.3), encoded by pyrC.
- ATP + L-Glutamine + H2O + UTP -> ADP + CTP + L-Glutamate + 2 H+ + Phosphate in the cytosol. CTP synthase (glutamine) (EC 6.3.4.2), encoded by pyrG.
- (S)-Dihydroorotate + Ubiquinone-8 -> Orotate + Ubiquinol-8 in the cytosol. Dihydoorotic acid dehydrogenase (quinone8), encoded by pyrD.
- Orotidine 5'-phosphate + Diphosphate <-> Orotate + 5-Phospho-alpha-D-ribose 1-diphosphate in the cytosol. Orotate phosphoribosyltransferase (EC 2.4.2.10), encoded by pyrE.
- L-Glutamine + H2O + 5-Phospho-alpha-D-ribose 1-diphosphate -> L-Glutamate + Diphosphate + 5-Phospho-beta-D-ribosylamine in the cytosol. Glutamine phosphoribosyldiphosphate amidotransferase (EC 2.4.2.14), encoded by purF.
- ATP + Glycine + 5-Phospho-beta-D-ribosylamine <-> ADP + N1-(5-Phospho-D-ribosyl)glycinamide + H+ + Phosphate in the cytosol. Phosphoribosylglycinamide synthase (EC 6.3.4.13), encoded by purD.
- 10-Formyltetrahydrofolate + N1-(5-Phospho-D-ribosyl)glycinamide <-> N2-Formyl-N1-(5-phospho-D-ribosyl)glycinamide + H+ + 5,6,7,8-Tetrahydrofolate in the cytosol. Phosphoribosylglycinamide formyltransferase (EC 2.1.2.2), encoded by purN.
- ATP + N2-Formyl-N1-(5-phospho-D-ribosyl)glycinamide + L-Glutamine + H2O -> ADP + 2-(Formamido)-N1-(5-phospho-D-ribosyl)acetamidine + L-Glutamate + H+ + Phosphate in the cytosol. Phosphoribosylformylglycinamidine synthase (EC 6.3.5.3), encoded by purL.
- ATP + 2-(Formamido)-N1-(5-phospho-D-ribosyl)acetamidine -> ADP + 5-amino-1-(5-phospho-D-ribosyl)imidazole + 2 H+ + Phosphate in the cytosol. Phosphoribosylaminoimidazole synthase (EC 6.3.3.1), encoded by purM.
- 5-amino-1-(5-phospho-D-ribosyl)imidazole + ATP + Bicarbonate -> 5-phosphoribosyl-5-carboxyaminoimidazole + ADP + H+ + Phosphate in the cytosol. Phosphoribosylaminoimidazole carboxylase (EC 6.3.4.18), encoded by purK.
- 10-Formyltetrahydrofolate + 5-Amino-1-(5-Phospho-D-ribosyl)imidazole-4-carboxamide <-> 5-Formamido-1-(5-phospho-D-ribosyl)imidazole-4-carboxamide + 5,6,7,8-Tetrahydrofolate in the cytosol. Phosphoribosylaminoimidazolecarboxamide formyltransferase (EC 2.1.2.3), encoded by purH.
- H2O + IMP <-> 5-Formamido-1-(5-phospho-D-ribosyl)imidazole-4-carboxamide in the cytosol. IMP cyclohydrolase (EC 2.1.2.3, 3.5.4.10), encoded by purH.
- ATP + Formate + N1-(5-Phospho-D-ribosyl)glycinamide -> ADP + N2-Formyl-N1-(5-phospho-D-ribosyl)glycinamide + H+ + Phosphate in the cytosol. GAR transformylase-T (EC 2.1.2.-), encoded by purT.
- (S)-Dihydroorotate + Menaquinone 8 -> Menaquinol 8 + Orotate in the cytosol. Dihydroorotic acid (menaquinone-8), encoded by pyrD.
- H+ + Orotidine 5'-phosphate -> CO2 + UMP in the cytosol. Orotidine-5'-phosphate decarboxylase (EC 4.1.1.23), encoded by pyrF.
- 5-amino-1-(5-phospho-D-ribosyl)imidazole-4-carboxylate + L-Aspartate + ATP <-> (S)-2-[5-Amino-1-(5-phospho-D-ribosyl)imidazole-4-carboxamido]succinate + ADP + H+ + Phosphate in the cytosol. Phosphoribosylaminoimidazolesuccinocarboxamide synthase (EC 6.3.2.6), encoded by purC.
- (S)-2-[5-Amino-1-(5-phospho-D-ribosyl)imidazole-4-carboxamido]succinate <-> 5-Amino-1-(5-Phospho-D-ribosyl)imidazole-4-carboxamide + Fumarate in the cytosol. Adenylosuccinate lyase (EC 4.3.2.2), encoded by purB.
- N6-(1,2-Dicarboxyethyl)-AMP <-> AMP + Fumarate in the cytosol. Adenylsuccinate lyase (EC 4.3.2.2), encoded by purB.
- L-Aspartate + GTP + IMP -> N6-(1,2-Dicarboxyethyl)-AMP + GDP + 2 H+ + Phosphate in the cytosol. Adenylosuccinate synthase (EC 6.3.4.4), encoded by purA.
- GMP + 2 H+ + NADPH -> IMP + NADP+ + Ammonium in the cytosol. GMP reductase (EC 1.7.1.7), encoded by guaC.
- H2O + IMP + NAD+ -> H+ + NADH + Xanthosine 5'-phosphate in the cytosol. IMP dehydrogenase (EC 1.1.1.205), encoded by guaB.
- ATP + L-Glutamine + H2O + Xanthosine 5'-phosphate -> AMP + L-Glutamate + GMP + 2 H+ + Diphosphate in the cytosol. GMP synthase (EC 6.3.5.2), encoded by guaA.